# hsa-miR-1275
Organism: Homo sapiens
Identifier: MIMAT0005929

Regulation collected from pathway and interaction resources:
- HIF1A (Hypoxia-inducible factor 1-alpha) induces transcription of hsa-miR-1275 [TransmiR; PMID 25129238]
- TP53 (Cellular tumor antigen p53) represses transcription of hsa-miR-1275 [TransmiR; PMID 26886852]